MNXR184326: reaction in the MetaNetX namespace

Reaction: 4 GDP + [alpha-D-Man-(1->3)-alpha-D-Man-(1->3)-alpha-D-Man-(1->2)-alpha-D-Man-(1->2)]n-alpha-D-Man-(1->3)-alpha-D-Man-(1->3)-alpha-D-Man-(1->3)-alpha-D-GlcNAc-PP-Und = 4 GDP-alpha-D-mannose + alpha-D-Man-(1->3)-alpha-D-Man-(1->3)-alpha-D-Man-(1->2)-alpha-D-Man-(1->3)-alpha-D-Man-(1->3)-alpha-D-Man-(1->3)-alpha-Man-(1->3)-alpha-D-GlcNAc-PP-Und
Not balanced or not checked.
Compounds:
- GDP (MNXM1103285; chebi:58189), C10H12N5O11P2, charge -3, SMILES NC1=NC2=C(N=CN2[C@@H]2O[C@H](COP(=O)([O-])OP(=O)([O-])[O-])[C@@H](O)[C@H]2O)C(=O)N1
- [alpha-D-Man-(1->3)-alpha-D-Man-(1->3)-alpha-D-Man-(1->2)-alpha-D-Man-(1->2)]n-alpha-D-Man-(1->3)-alpha-D-Man-(1->3)-alpha-D-Man-(1->3)-alpha-D-GlcNAc-PP-Und (MNXM743812; metacycM:CPD-20071), C153H252NO87P2*, charge -2, SMILES [*]O[C@@H]1[C@@H](O[C@@H]2[C@H](O)[C@@H](O[C@@H]3[C@H](O)[C@@H](O[C@@H]4[C@@H](O[C@@H]5[C@@H](O[C@@H]6[C@H](O)[C@@H](O[C@@H]7[C@H](O)[C@@H](O[C@@H]8[C@@H](O[C@@H]9[C@@H](O[C@@H]%10[C@H](O)[C@@H](O[C@@H]%11[C@H](O)[C@@H](O[C@@H]%12[C@@H](O[C@@H]%13[C@@H](O[C@@H]%14[C@H](O)[C@@H](O[C@@H]%15[C@H](O)[C@@H](O[C@H]%16[C@H](O)[C@@H](CO)O[C@H](OP(=O)([O-])OP(=O)([O-])OC/C=C(/C)CC/C=C(/C)CC/C=C(/C)CC/C=C(/C)CC/C=C(/C)CC/C=C(/C)CC/C=C(/C)CC/C=C(/C)CC/C=C(\C)CC/C=C(\C)CCC=C(C)C)[C@@H]%16NC(C)=O)O[C@H](CO)[C@H]%15O)O[C@H](CO)[C@H]%14O)O[C@H](CO)[C@@H](O)[C@@H]%13O)O[C@H](CO)[C@@H](O)[C@@H]%12O)O[C@H](CO)[C@H]%11O)O[C@H](CO)[C@H]%10O)O[C@H](CO)[C@@H](O)[C@@H]9O)O[C@H](CO)[C@@H](O)[C@@H]8O)O[C@H](CO)[C@H]7O)O[C@H](CO)[C@H]6O)O[C@H](CO)[C@@H](O)[C@@H]5O)O[C@H](CO)[C@@H](O)[C@@H]4O)O[C@H](CO)[C@H]3O)O[C@H](CO)[C@H]2O)O[C@H](CO)[C@@H](O)[C@@H]1O
- GDP-alpha-D-mannose (MNXM1104188; chebi:57527), C16H23N5O16P2, charge -2, SMILES NC1=NC2=C(N=CN2[C@@H]2O[C@H](COP(=O)([O-])OP(=O)([O-])O[C@H]3O[C@H](CO)[C@@H](O)[C@H](O)[C@@H]3O)[C@@H](O)[C@H]2O)C(=O)N1
- alpha-D-Man-(1->3)-alpha-D-Man-(1->3)-alpha-D-Man-(1->2)-alpha-D-Man-(1->3)-alpha-D-Man-(1->3)-alpha-D-Man-(1->3)-alpha-Man-(1->3)-alpha-D-GlcNAc-PP-Und (MNXM818498; metacycM:CPD-20070), C105H173NO47P2, charge -2, SMILES CC(=O)N[C@H]1[C@@H](OP(=O)([O-])OP(=O)([O-])OC/C=C(/C)CC/C=C(/C)CC/C=C(/C)CC/C=C(/C)CC/C=C(/C)CC/C=C(/C)CC/C=C(/C)CC/C=C(/C)CC/C=C(\C)CC/C=C(\C)CCC=C(C)C)O[C@H](CO)[C@@H](O)[C@@H]1O[C@H]1O[C@H](CO)[C@@H](O)[C@H](O[C@H]2O[C@H](CO)[C@@H](O)[C@H](O[C@H]3O[C@H](CO)[C@@H](O)[C@H](O)[C@@H]3O[C@H]3O[C@H](CO)[C@@H](O)[C@H](O)[C@@H]3O[C@H]3O[C@H](CO)[C@@H](O)[C@H](O[C@H]4O[C@H](CO)[C@@H](O)[C@H](O[C@H]5O[C@H](CO)[C@@H](O)[C@H](O)[C@@H]5O)[C@@H]4O)[C@@H]3O)[C@@H]2O)[C@@H]1O
EC numbers: 2.4.1.dh

The same reaction in each source database:
- ModelSEED rxn41936: 4 GDP-mannose + alpha-D-Man-(1->3)-alpha-D-Man-(1->3)-alpha-D-Man-(1->2)-alpha-D-Man-(1->2)-alpha-D-Man-(1->3)-alpha-D-Man-(1->3)-alpha-Man-(1->3)-alpha-D-GlcNAc-diphospho-ditrans,octacis-undecaprenol = 4 GDP + 4 H+ + CPD-20071
